MNXR105168: Uridine transport in via sodium symport (1:2)

Reaction: uridine (MNXM1103104) [side 1] + 2 Na(+) (MNXM27) [side 1] = uridine (MNXM1103104) [side 2] + 2 Na(+) (MNXM27) [side 2]
Mass and charge balanced. Transport between compartments.
Compounds:
- uridine (MNXM1103104; chebi:16704), C9H12N2O6, charge 0, SMILES O=C1C=CN([C@@H]2O[C@H](CO)[C@@H](O)[C@H]2O)C(=O)N1
- Na(+) (MNXM27; chebi:29101), Na, charge 1, SMILES [Na+]

The same reaction in each source database:
- BiGG URIt5 (Uridine transport in via sodium symport (1:2)): 2 Sodium [cytosol] + Uridine [cytosol] = 2 Sodium [extracellular] + Uridine [extracellular]
- Rhea 69907: uridine(out) + 2 Na(+)(out) = uridine(in) + 2 Na(+)(in)
- VMH URIt5le: 2 Sodium [extracellular] + Uridine [extracellular] => 2 Sodium [cytosol] + Uridine [cytosol]
